MYO2 (SGD:S000005853) myosin 2
Organism: Saccharomyces cerevisiae S288C
Type: Gene Ontology causal activity model

Annotated activities:
- MYO2 has actin filament binding [PMID 11381095]
- MYO2 has calmodulin binding [PMID 8294515]
- MYO2 has microfilament motor activity [PMID 11381095]
- MYO2 acts in vacuole inheritance [PMID 12594460]
- MYO2 acts in vesicle transport along actin filament [PMID 9864365]
- MYO2 acts in obsolete vesicle docking involved in exocytosis [PMID 27307583]
- MYO2 acts in Golgi inheritance [PMID 11285273]
- MYO2 acts in receptor-mediated endocytosis [PMID 37647159]
- CPX-1178 acts in receptor-mediated endocytosis [PMID 37647159]
- CPX-1805 acts in receptor-mediated endocytosis [PMID 37647159]
- MYO2 acts in autophagy [PMID 41540112]
- MYO2 acts in pexophagy [PMID 41540112]
- MYO2 acts in peroxisome inheritance [PMID 11733545]
- MYO2 acts in establishment of mitotic spindle orientation [PMID 10984058]
- MYO2 acts in vesicle-mediated transport [PMID 2016335]
- MYO2 acts in membrane addition at site of cytokinesis [PMID 12456647]
Other statements:
- MYO2 (located in actin filament bundle) [PMID 9864365]
- MYO2 (located in cellular bud neck) [PMID 8188749]
- MYO2 (located in cellular bud tip) [PMID 8188749]
- MYO2 (located in fungal-type vacuole membrane) [PMID 8978821]
- MYO2 (located in incipient cellular bud site) [PMID 8188749]
- MYO2 (located in mating projection tip) [PMID 19053807]
- MYO2 (located in transport vesicle) [PMID 23079598]
- MYO2 (located in vesicle) [PMID 12456647]
- MYO2 (part of Myo2p-Vac17p-Vac8p transport complex) [PMID 12594460]
- MYO2 (part of filamentous actin) [PMID 11381095]
- MYO2 (part of meiotic nuclear membrane microtubule tethering complex) [PMID 32059771]